COX5B (cytochrome c oxidase subunit Vb)
Signalling relations curated in SPIKE. Organism: Homo sapiens.

- Interacts with: AR (IP) [PMID 16713569]; EPB41 (Y2H) [PMID 17145710]; NELFCD (IP) [PMID 17353931]